MNXR172150: alcohol dehydrogenase (nicotinoprotein)

Reaction: 4-(hydroxylamino)-N,N-dimethylaniline + acetone = N,N-dimethyl-4-nitrosoaniline + propan-2-ol
Mass and charge balanced.
Compounds:
- 4-(hydroxylamino)-N,N-dimethylaniline (MNXM2616; chebi:59991), C8H12N2O, charge 0, SMILES CN(C)C1=CC=C(NO)C=C1
- acetone (MNXM398; chebi:15347), C3H6O, charge 0, SMILES CC(C)=O
- N,N-dimethyl-4-nitrosoaniline (MNXM2697; chebi:59990), C8H10N2O, charge 0, SMILES CN(C)C1=CC=C(N=O)C=C1
- propan-2-ol (MNXM3085; chebi:17824), C3H8O, charge 0, SMILES CC(C)O
EC numbers: 1.1.99.36 (alcohol dehydrogenase (nicotinoprotein))

The same reaction in each source database:
- SABIO-RK 14260: 2-Propanol + N,N-Dimethyl-4-nitrosoaniline = Acetone + 4-(Hydroxylamino)-N,N-dimethylaniline
